Pathway figure: Endogenous retroviruses in the origins and treatment of cancer
Paper: Endogenous retroviruses in the origins and treatment of cancer. Natasha Jansz, et al. Genome Biol. 2021;22:147. PMC8108463, F3
Text mining of the figure suggests these Homo sapiens genes: TLR3, MAVS, IRF7

Caption: ERVs contribute to oncogenesis and may be targeted therapeutically. a Onco-exapted ERVs can regulate host gene expression in tumors. Hypomethylated ERV LTRs can be bound by transcription factors (TF) and serve as alternative promoters to induce the expression of oncogenes contributing to oncogenesis (top). They may also be decorated with H3K27ac and H3K4me1 (light green) and act as enhancers to drive the expression of adjacent or distal genes (bottom). Note: empty white circles represent unmethylated CpG dinucleotides. b HERV proteins, such as Env, can be expressed from intact HERV provirus ORFs in cancer cells (left). In breast and endometrial carcinoma models, Env has been detected on the cell membrane and is able to mediate cellular fusion with endothelial cells [, ] (middle). Env can promote tumorigenesis, for example by stimulating the RAS/RAF/MEK/ERK pathway in breast cancer models []. c Proposed model for therapeutic targeting of ERV-induced viral mimicry to promote immune detection of tumor cells. ERV reactivation can be induced by a number of therapeutic agents that target chromatin modifying enzymes (blue box). Derepression of ERV LTRs results in the production of dsRNA molecules, which can be detected by cytosolic dsRNA sensors TLR3 and MDA5 [, , ]. MDA5 binds to MAVS in the mitochondria and stimulates a signalling cascade which promotes the phosphorylation, dimerisation, and nuclear translocation of interferon regulatory factors (IRFs). IRFs drive a type I/III interferon response to spur cytokine production and increase the immunogenicity of the cell. Viral mimicry synergises with production and presentation of ERV-derived tumor associated antigens (green dot) via MHC-I, to increase the visibility of tumor cells for immunogenic death by cytolytic T cell activation
